Text mining of the figure suggests these Homo sapiens genes: CGAS, IRF7, MAVS, IRF3, TBK1

Caption: Innate immune signaling pathways modulating BV transgene expression. BV infection activates at least two different STING-dependent signaling pathways: the cGAS-dependent signaling pathway (black arrows), which activates the STING-TBK1-IRF3 axis, inducing type I IFN production and exacerbating the production of type III IFN, and the DNA-PK-dependent pathway (blue arrows), which produces IFN-λ1 in human epithelial cells. All of these responses suppress BV transgene expression (red) by affecting the transport of nucleocapsids to the nucleus and the transcription and translation of the transgene. RNA Pol III is not a relevant cytosolic nucleic acid sensor in BV infection (orange arrows).
Paper: Baculovirus Transduction in Mammalian Cells Is Affected by the Production of Type I and III Interferons, Which Is Mediated Mainly by the cGAS-STING Pathway. Sabrina Amalfi, et al. J Virol. 2020 Nov;94(21):e01555-20. PMC7565641, F5
Pathway figure: Innate immune signaling pathways modulating BV transgene expression
